Pathway figure: Distal Axonal Degeneration in Peripheral Neuropathies
Paper: Mechanisms of Distal Axonal Degeneration in Peripheral Neuropathies. Christopher R. Cashman, et al. Neurosci Lett. ;596:33-50. PMC4428955, F1

Caption: A variety of metabolic processes that branch off of glycolysis are dysregulated in diabetes, including the polyol, pentose phosphate, and hexosamine pathways. This dysregulation leads to protein modification, changes in extra- and intracellular signaling (effectors in blue text), and decreased antioxidant capacity secondary to reduced NADPH levels (shown in green). Red arrow indicates inhibition of the pentose phosphate pathway by elevated glucose levels.
